# 4-hydroxyphenylpyruvate dioxygenase
EC 1.13.11.27
Class: Oxidoreductases > Acting on single donors with incorporation of molecular oxygen (oxygenases) > With incorporation of two atoms of oxygen
Systematic name: 4-hydroxyphenylpyruvate:oxygen oxidoreductase (hydroxylating, decarboxylating)
Also called: p-hydroxyphenylpyruvic hydroxylase; p-hydroxyphenylpyruvate hydroxylase; p-hydroxyphenylpyruvate oxidase; p-hydroxyphenylpyruvic oxidase; p-hydroxyphenylpyruvate dioxygenase; p-hydroxyphenylpyruvic acid hydroxylase; 4-hydroxyphenylpyruvic acid dioxygenase

[Reaction]
  4-hydroxyphenylpyruvate + O2 = homogentisate + CO2

[Reactions in KEGG]
  Phenylpyruvate + Oxygen <=> 2-Hydroxyphenylacetate + CO2 (R01372)
  3-(4-Hydroxyphenyl)pyruvate + Oxygen <=> Homogentisate + CO2 (R02521)

[Substrates]
  4-hydroxyphenylpyruvate; O2

[Products]
  homogentisate; CO2

[Pathways]
  Ubiquinone and other terpenoid-quinone biosynthesis (map00130)
  Tyrosine metabolism (map00350)
  Phenylalanine metabolism (map00360)
  Metabolic pathways (map01100)

[Comment]
  The Pseudomonas enzyme contains one Fe3+ per mole of enzyme; the enzymes from other sources may contain essential iron or copper.

[Orthologs]
  4-hydroxyphenylpyruvate dioxygenase (HPD, hppD, K00457): human HPD; Arabidopsis PDS1

[History]
  EC 1.13.11.27 created 1961 as EC 1.99.1.14, transferred 1965 to EC 1.14.2.2, transferred 1972 to EC 1.13.11.27

[References]
  Lindstedt S and Rundgren M. Blue color, metal content, and substrate binding in 4-hydroxyphenylpyruvate dioxygenase from Pseudomonas sp. strain P. J. 874. J Biol Chem 257:11922-31 (1982) PMID:7118918
  Roche PA et al. Purification and properties of hog liver 4-hydroxyphenylpyruvate dioxygenase. Arch Biochem Biophys 216:62-73 (1982) PMID:7103516
